# Retinyl ester
KEGG compound C02075
Also called: all-trans-Retinyl ester

Properties:
- Formula: C21H29O2R

Reactions:
- Acyl-CoA + Retinol <=> CoA + Retinyl ester (R02366, EC 2.3.1.76)
- Phosphatidylcholine + Retinol <=> 2-Acyl-sn-glycero-3-phosphocholine + Retinyl ester (R08387, EC 2.3.1.135)
- Retinyl ester + H2O <=> 11-cis-Retinol + Fatty acid (R08388, EC 3.1.1.64)
- Retinyl ester + H2O <=> 13-cis-Retinol + Fatty acid (R09826, EC 3.1.1.90)

Pathways:
- Retinol metabolism (map00830)
- Metabolic pathways (map01100)
- Vitamin digestion and absorption (map04977)

Classification:
- Lipids > PR  Prenol lipids > PR01 Isoprenoids > PR0109 Retinoids

Comment:
- Generic compound in reaction hierarchy

Cross-references:
- PubChem: 5161
- ChEBI: 63410
